# RGS10 (regulator of G protein signaling 10)

Organism: Homo sapiens
Source: PhosphoSitePlus regulatory sites

Modified sites with a known effect (1):
- S168 phosphorylation: QTAAKRAsRIYNT__ | function: intracellular localization | process: apoptosis, inhibited; signaling pathway regulation | note: PKA-CREB-Bcl2 anti-apoptotic pathway | PMID 11443111; 22564151

Protein type: GAP; GAP, RGS
UniProt: O43665-1
